Type: protein
Organism: Homo sapiens

Targets:
- [this protein] up-regulates SEC16A by binding. PMID 21478858
- [this protein] up-regulates SEC16B by binding. PMID 21478858

Regulator: TFG
Identifier: Q92734
Protein name: Protein TFG